Recon3D: Transport, extracellular (part 11 of 15)
Organism: Homo sapiens
2651 reactions and 291 genes.

1697. Transport of 7-Ketolithocholate, Sodium Symport
   7-Ketolithocholate [cytosol] + Sodium [cytosol] <-> 7-Ketolithocholate [extracellular space] + Sodium [extracellular space]
   Genes: SLC10A1

1698. D xylose reversible transport
   D-Xylose [extracellular space] <-> D-Xylose [cytosol]
   Genes: SLC2A3

1699. Pyridoxine transport via diffusion
   Pyridoxine [extracellular space] <-> Pyridoxine [cytosol]

1700. Pyridoxamine transport via diffusion
   Pyridoxamine [extracellular space] <-> Pyridoxamine [cytosol]

1701. Ethanol reversible transport
   Ethanol [extracellular space] <-> Ethanol [cytosol]

1702. Transport of Mevalonate-Lactone
   Mevalonate-Lactone [cytosol] -> Mevalonate-Lactone [extracellular space]

1703. Transport of Tiglylglycine, Extracellular
   Tiglyl Glycine [cytosol] -> Tiglyl Glycine [extracellular space]

1704. Transport of 3-Hydroxy-Isovalerate, Extracellular
   3-Hydroxyisovaleric Acid [cytosol] -> 3-Hydroxyisovaleric Acid [extracellular space]

1705. Transport of 3-Hydroxy-Adipate, Extracellular
   3-Hydroxy-Adipate [cytosol] -> 3-Hydroxy-Adipate [extracellular space]

1706. Transport of 1-Arachidonoylglycerophosphoinositol
   1-Arachidonoylglycerophosphoinositol [cytosol] -> 1-Arachidonoylglycerophosphoinositol [extracellular space]

1707. Transport of 5-Hydroxy-Hexanoate, Extracellular
   5-Hydroxyhexanoic Acid [cytosol] -> 5-Hydroxyhexanoic Acid [extracellular space]

1708. Transport of Hexanoyl-Glycine
   Hexanoyl-Glycine [cytosol] -> Hexanoyl-Glycine [extracellular space]

1709. Hydroxyprogesterone Transport, Active
   20alpha-Hydroxyprogesterone [extracellular space] + ATP [cytosol] + H2O [cytosol] + Sodium [extracellular space] -> ADP [cytosol] + 20alpha-Hydroxyprogesterone [cytosol] + H+ [cytosol] + Sodium [cytosol] + Phosphate [cytosol]

1710. Transport of Sphingomyelin (D18:1/16:1), Active Transport
   ATP [cytosol] + H2O [cytosol] + Sm (D18:1/16:1), Sphingomyelin [cytosol] -> ADP [cytosol] + H+ [cytosol] + Phosphate [cytosol] + Sm (D18:1/16:1), Sphingomyelin [extracellular space]
   Genes: ABCB1 or ABCC1

1711. Transport of Sphingomyelin (D18:1/17:0), Active
   ATP [cytosol] + H2O [cytosol] + Sm (D18:1/17:0), Sphingomyelin [cytosol] -> ADP [cytosol] + H+ [cytosol] + Phosphate [cytosol] + Sm (D18:1/17:0), Sphingomyelin [extracellular space]
   Genes: ABCB1 or ABCC1

1712. Transport of Sphingomyelin (D18:1/20:0), Active
   ATP [cytosol] + H2O [cytosol] + Sm (D18:1/20:0), Sphingomyelin [cytosol] -> ADP [cytosol] + H+ [cytosol] + Phosphate [cytosol] + Sm (D18:1/20:0), Sphingomyelin [extracellular space]
   Genes: ABCB1 or ABCC1

1713. Transport of Sphingomyelin (D18:1/21:0), Active
   ATP [cytosol] + H2O [cytosol] + Sm (D18:1/21:0), Sphingomyelin [cytosol] -> ADP [cytosol] + H+ [cytosol] + Phosphate [cytosol] + Sm (D18:1/21:0), Sphingomyelin [extracellular space]
   Genes: ABCB1 or ABCC1

1714. Transport of 2-Hydroxy-Glutarate, Extracellular
   2-Hydroxy-Glutarate [cytosol] -> 2-Hydroxy-Glutarate [extracellular space]

1715. Transport of Sphingomyeline
   Sphingomyelin (homo sapiens) [cytosol] -> Sphingomyelin (homo sapiens) [extracellular space]

1716. Endocytosis of Sphingomyelin
   ATP [lysosome] + H2O [lysosome] + Sphingomyelin (homo sapiens) [extracellular space] -> ADP [lysosome] + H+ [lysosome] + Phosphate [lysosome] + Sphingomyelin (homo sapiens) [lysosome]

1717. Transport of Sphingomyelin (D18:0/24:1)
   Sm (D18:0/24:1), Sphingomyelin [cytosol] -> Sm (D18:0/24:1), Sphingomyelin [extracellular space]

1718. Transport of Sphingomyelin (D18:1/17:0)
   Sm (D18:1/17:0), Sphingomyelin [cytosol] -> Sm (D18:1/17:0), Sphingomyelin [extracellular space]

1719. Transport of Sphingomyelin (D18:1/18:0)
   Sm (D18:1/18:0), Sphingomyelin [cytosol] -> Sm (D18:1/18:0), Sphingomyelin [extracellular space]

1720. Transport of Sphingomyelin (D18:1/20:0)
   Sm (D18:1/20:0), Sphingomyelin [cytosol] -> Sm (D18:1/20:0), Sphingomyelin [extracellular space]

1721. Transport of Sphingomyelin (D18:1/23:0)
   Sm (D18:1/23:0), Sphingomyelin [cytosol] -> Sm (D18:1/23:0), Sphingomyelin [extracellular space]

1722. Transport of Glutarate, Extracellular
   Glutarate [cytosol] -> Glutarate [extracellular space]

1723. Transport of Sphingomyelin (D18:0/24:0)
   Sm (D18:0/24:0), Sphingomyelin [cytosol] -> Sm (D18:0/24:0), Sphingomyelin [extracellular space]

1724. Transport of 7, 10, 13-Hexadecatrienoic Acid into Extracellular Space
   ATP [cytosol] + H2O [cytosol] + (Z,Z,Z)-7,10,13-Hexadecatrienoic Acid [cytosol] -> ADP [cytosol] + H+ [cytosol] + (Z,Z,Z)-7,10,13-Hexadecatrienoic Acid [extracellular space] + Phosphate [cytosol]

1725. Transport of Trans, Cis, Cis-2, 11, 14-Eicosatrienoic Acid
   ATP [cytosol] + Trans,Cis,Cis-2,11,14-Eicosatrienoic Acid [cytosol] + H2O [cytosol] -> ADP [cytosol] + Trans,Cis,Cis-2,11,14-Eicosatrienoic Acid [extracellular space] + H+ [cytosol] + Phosphate [cytosol]

1726. Extracellular Transport of Digalactosylceramidesulfate, Active Transport
   ATP [cytosol] + Digalactosylceramidesulfate [cytosol] + H2O [cytosol] -> ADP [cytosol] + Digalactosylceramidesulfate [extracellular space] + H+ [cytosol] + Phosphate [cytosol]
   Genes: ABCB1 or ABCC1

1727. Transport of 5, 8, 11, 14, 17-Eicosapentenoic Acid, Extracellular Space
   5,8,11,14,17-Eicosapentenoic Acid [cytosol] + ATP [cytosol] + H2O [cytosol] -> 5,8,11,14,17-Eicosapentenoic Acid [extracellular space] + ADP [cytosol] + H+ [cytosol] + Phosphate [cytosol]

1728. Transport of Agmatinium into Extracellular Space
   Agmatine [cytosol] <-> Agmatine [extracellular space]
   Genes: SLC22A2

1729. Transport of 16Alpha-Hydroxydehydroepiandrosterone, Extracellular
   ATP [cytosol] + 16alpha-hydroxydehydroepiandrosterone [cytosol] + H2O [cytosol] -> ADP [cytosol] + 16alpha-hydroxydehydroepiandrosterone [extracellular space] + H+ [cytosol] + Phosphate [cytosol]
   Genes: ABCB1

1730. Transport of 3Alpha-Hydroxy-5Beta-Androstan-17-One, Extracellular
   3alpha-Hydroxy-5beta-androstan-17-one [cytosol] + ATP [cytosol] + H2O [cytosol] -> ADP [cytosol] + 3alpha-Hydroxy-5beta-androstan-17-one [extracellular space] + H+ [cytosol] + Phosphate [cytosol]
   Genes: ABCB1

1731. HMR 9178
   3alpha-Hydroxy-5beta-androstan-17-one [cytosol] <-> 3alpha-Hydroxy-5beta-androstan-17-one [extracellular space]

1732. Transport of Succinylacetone
   Succinylacetone [cytosol] -> Succinylacetone [extracellular space]

1733. Transport of 2-Hydroxyestradiol-17Beta, Extracellular
   2-Hydroxyestradiol-17beta [cytosol] + ATP [cytosol] + H2O [cytosol] -> 2-Hydroxyestradiol-17beta [extracellular space] + ADP [cytosol] + H+ [cytosol] + Phosphate [cytosol]
   Genes: ABCB1

1734. Transport of 11-Deoxycortisol, Extracellular
   11docrtsl c [cytosol] + ATP [cytosol] + H2O [cytosol] -> 11docrtsl c [extracellular space] + ADP [cytosol] + H+ [cytosol] + Phosphate [cytosol]
   Genes: ABCB1

1735. Transport of Allopregnanolone, Extracellular
   Allopregnanolone [cytosol] + ATP [cytosol] + H2O [cytosol] -> Allopregnanolone [extracellular space] + ADP [cytosol] + H+ [cytosol] + Phosphate [cytosol]
   Genes: ABCB1

1736. Transport of 17Alpha-Hydroxyprogesterone, Extracellular
   17alpha-Hydroxyprogesterone [cytosol] + ATP [cytosol] + H2O [cytosol] -> 17alpha-Hydroxyprogesterone [extracellular space] + ADP [cytosol] + H+ [cytosol] + Phosphate [cytosol]
   Genes: ABCB1

1737. Transport of 5Alpha-Pregnane-3, 20-Dione, Extracellular
   5alpha-Pregnane-3,20-dione [cytosol] + ATP [cytosol] + H2O [cytosol] -> 5alpha-Pregnane-3,20-dione [extracellular space] + ADP [cytosol] + H+ [cytosol] + Phosphate [cytosol]
   Genes: ABCB1

1738. Transport of 17Alpha-Hydroxypregnenolone Sulfate, Extracellular
   17Alpha-Hydroxypregnenolone Sulfate [cytosol] + ATP [cytosol] + H2O [cytosol] -> 17Alpha-Hydroxypregnenolone Sulfate [extracellular space] + ADP [cytosol] + H+ [cytosol] + Phosphate [cytosol]
   Genes: ABCB1

1739. Extracellular Transport of Sphingomyeline, Active Transport
   ATP [cytosol] + H2O [cytosol] + Sphingomyelin (homo sapiens) [cytosol] -> ADP [cytosol] + H+ [cytosol] + Phosphate [cytosol] + Sphingomyelin (homo sapiens) [extracellular space]
   Genes: ABCB1 or ABCC1

1740. Transport of Sphingomyelin (D18:0/24:1), Active Transport
   ATP [cytosol] + H2O [cytosol] + Sm (D18:0/24:1), Sphingomyelin [cytosol] -> ADP [cytosol] + H+ [cytosol] + Phosphate [cytosol] + Sm (D18:0/24:1), Sphingomyelin [extracellular space]
   Genes: ABCB1 or ABCC1

1741. Transport by Glut-5 Transporter into Extracellular Space
   D-Glucarate [extracellular space] <-> D-Glucarate [cytosol]
   Genes: SLC2A5

1742. 2-Hydroxyphenylacetate Proton Symport, Cytosol
   2-Hydroxyphenylacetate [cytosol] + H+ [cytosol] <-> 2-Hydroxyphenylacetate [extracellular space] + H+ [extracellular space]
   Genes: SLC16A1

1743. Transport of Sphingomyelin (D18:1/14:0), Active Transport
   ATP [cytosol] + H2O [cytosol] + Sm (D18:1/14:0), Sphingomyelin [cytosol] -> ADP [cytosol] + H+ [cytosol] + Phosphate [cytosol] + Sm (D18:1/14:0), Sphingomyelin [extracellular space]
   Genes: ABCB1 or ABCC1

1744. Transport of Sphingomyelin (D18:1/15:0), Active Transport
   ATP [cytosol] + H2O [cytosol] + Sm (D18:1/15:0), Sphingomyelin [cytosol] -> ADP [cytosol] + H+ [cytosol] + Phosphate [cytosol] + Sm (D18:1/15:0), Sphingomyelin [extracellular space]
   Genes: ABCB1 or ABCC1

1745. Transport of Sphingomyelin (D18:1/16:0), Active Transport
   ATP [cytosol] + H2O [cytosol] + Sm (D18:1/16:0), Sphingomyelin [cytosol] -> ADP [cytosol] + H+ [cytosol] + Phosphate [cytosol] + Sm (D18:1/16:0), Sphingomyelin [extracellular space]
   Genes: ABCB1 or ABCC1

1746. Secretion of Vanil-Lactate
   Vanil-Lactate [cytosol] -> Vanil-Lactate [extracellular space]

1747. Transport by Monocarboxylate Transporter-2 into Extracellular Space
   2-Oxobutanoate [extracellular space] + H+ [extracellular space] <-> 2-Oxobutanoate [cytosol] + H+ [cytosol]
   Genes: SLC16A7

1748. Transport by ABCg2 into Extracellular Space
   ATP [cytosol] + H2O [cytosol] + Protoporphyrin [cytosol] -> ADP [cytosol] + H+ [cytosol] + Phosphate [cytosol] + Protoporphyrin [extracellular space]
   Genes: ABCG2

1749. Tyraminium Proton Symport, Cytosol
   H+ [cytosol] + Tyramine [cytosol] <-> H+ [extracellular space] + Tyramine [extracellular space]
   Genes: SLC29A4

1750. Tyraminium Transport, Cytosol
   Tyramine [cytosol] <-> Tyramine [extracellular space]
   Genes: SLC22A1 or SLC22A2 or SLC22A3

1751. Transport by Pmat Transporter into Extracellular Space
   N-methylsalsolinol [cytosol] + H+ [cytosol] <-> N-methylsalsolinol [extracellular space] + H+ [extracellular space]
   Genes: SLC29A4

1752. Facilitated Diffusion Through Uniport Oct2 into Extracellular Space
   N-methylsalsolinol [cytosol] <-> N-methylsalsolinol [extracellular space]
   Genes: SLC22A2

1753. Transport (ATP-Dependent) into Extracellular Space
   5-HEPE; 5-hydroxyeicosapentaenoate [cytosol] + ATP [cytosol] + H2O [cytosol] -> 5-HEPE; 5-hydroxyeicosapentaenoate [extracellular space] + ADP [cytosol] + H+ [cytosol] + Phosphate [cytosol]
   Genes: ABCC4 or ABCC1

1754. Transport (ATP-Dependent) into Extracellular Space
   15-deoxy-prostaglandin J2 [cytosol] + ATP [cytosol] + H2O [cytosol] -> 15-deoxy-prostaglandin J2 [extracellular space] + ADP [cytosol] + H+ [cytosol] + Phosphate [cytosol]
   Genes: ABCC4 or ABCC1

1755. Export Mediated by ATP Binding Cassette (ABC) Transporters
   ATP [cytosol] + H2O [cytosol] + Sphingosine 1-phosphate [cytosol] -> ADP [cytosol] + H+ [cytosol] + Phosphate [cytosol] + Sphingosine 1-phosphate [extracellular space]
   Genes: ABCC1 or ABCA1

1756. Sphingosine-1-phosphate transport
   Sphingosine 1-phosphate [cytosol] <-> Sphingosine 1-phosphate [extracellular space]

1757. Transport of 3Beta-Hydroxyandrost-5-En-17-One
   ATP [cytosol] + Dehydroepiandrosterone [cytosol] + H2O [cytosol] -> ADP [cytosol] + Dehydroepiandrosterone [extracellular space] + H+ [cytosol] + Phosphate [cytosol]

1758. Transport of 2-Hydroxyestrone, Extracellular
   2-Hydroxyestrone [cytosol] + ATP [cytosol] + H2O [cytosol] -> 2-Hydroxyestrone [extracellular space] + ADP [cytosol] + H+ [cytosol] + Phosphate [cytosol]

1759. Facilitated Diffusion Through Uniport Octs Transporters into Extracellular Space
   1 3 Diaminopropane [cytosol] <-> 1 3 Diaminopropane [extracellular space]
   Genes: SLC22A1 or SLC22A2 or SLC22A3

1760. (3, 4-Dihydroxyphenyl)Acetate (Dopac) Transport, Cytosol
   3-4-Dihydroxyphenylacetate [cytosol] <-> 3-4-Dihydroxyphenylacetate [extracellular space]
   Genes: SLC22A8 or SLC22A6

1761. 3, 4-Dihydroxymandelate Transport, Cytosol
   3,4-Dihydroxymandelate [cytosol] <-> 3,4-Dihydroxymandelate [extracellular space]
   Genes: SLC22A8 or SLC22A6

1762. 5-Methoxytryptophol Transport, Cytosol
   5-methoxytryptophol [cytosol] <-> 5-methoxytryptophol [extracellular space]
   Genes: SLC22A8 or SLC22A6

1763. Transport As Vitamin D
   1-alpha,25-Dihydroxyvitamin D3 [extracellular space] -> 1-alpha,25-Dihydroxyvitamin D3 [cytosol]
   Genes: SCARB1 or CD36 or NPC1L1

1764. Transport of Isobutyrylglycine into Extracellular Space
   Isobutyrylglycine [cytosol] -> Isobutyrylglycine [extracellular space]

1765. Transport of N-Acetyl-L-Cysteine into Extracellular Space
   N-acetyl-L-cysteine [cytosol] <-> N-acetyl-L-cysteine [extracellular space]

1766. Transport of (24S)-24-Hydroxycholesterol, Extracellular Space, within Lipoproteins
   24-Hydroxycholesterol [cytosol] -> 24-Hydroxycholesterol [extracellular space]

1767. Transport of 25-Hydroxycholesterol, Extracellular Space, within Lipoproteins
   25-Hydroxycholesterol [cytosol] -> 25-Hydroxycholesterol [extracellular space]

1768. Transport of Desmosterol, Extracellular Space, within Lipoproteins
   Desmosterol; 3beta-cholesta-5,24-dien-3-ol [cytosol] -> Desmosterol; 3beta-cholesta-5,24-dien-3-ol [extracellular space]

1769. Transport of Succinic Semialdehyde, Extracellular Space
   Succinic semialdehyde [cytosol] <-> Succinic semialdehyde [extracellular space]

1770. Transport of 15(R)-HEPE, Extracellular Space, Active Transport
   15(R)-HEPE [cytosol] + ATP [cytosol] + H2O [cytosol] -> 15(R)-HEPE [extracellular space] + ADP [cytosol] + H+ [cytosol] + Phosphate [cytosol]

1771. Transport of 12 Hydroxy Arachidonic Acid, Extracellular Space, Active Transport
   12 hydroxy arachidonic acid [cytosol] + ATP [cytosol] + H2O [cytosol] -> 12 hydroxy arachidonic acid [extracellular space] + ADP [cytosol] + H+ [cytosol] + Phosphate [cytosol]

1772. Transport of 18 Hydroxy Arachidonic Acid, Extracellular Space, Active Transport
   18 hydroxy arachidonic acid [cytosol] + ATP [cytosol] + H2O [cytosol] -> 18 hydroxy arachidonic acid [extracellular space] + ADP [cytosol] + H+ [cytosol] + Phosphate [cytosol]

1773. Transport of Squalene, Extracellular Space, within Chylomicron
   Squalene [cytosol] -> Squalene [extracellular space]

1774. 2, 5-Dihydroxybenzoate Diffusion, Cytosol
   2,5-dihydroxybenzoate [cytosol] <-> 2,5-dihydroxybenzoate [extracellular space]

1775. Transport of Ornithine, Extracellular Space
   H+ [extracellular space] + D-Ornithine [cytosol] <-> H+ [cytosol] + D-Ornithine [extracellular space]

1776. HMR 9180
   D-Ornithine [cytosol] <-> D-Ornithine [extracellular space]

1777. Transport of 5-Guanidino-2-Oxopentanoic Acid, Extracellular
   2-Oxoarginine [cytosol] <-> 2-Oxoarginine [extracellular space]

1778. 6-Hydroxymelatonin Diffusion, Cytosol
   6hoxmelatn c [cytosol] -> 6hoxmelatn c [extracellular space]

1779. Transport (ATP-Dependent) into Extracellular Space
   ATP [cytosol] + Gamma-L-Glutamyl-L-cysteine [cytosol] + H2O [cytosol] -> ADP [cytosol] + Gamma-L-Glutamyl-L-cysteine [extracellular space] + H+ [cytosol] + Phosphate [cytosol]

1780. Transport of 2-Hydroxy-3-Methyl-Valerate
   2-Hydroxy-3-Methyl-Valerate [cytosol] <-> 2-Hydroxy-3-Methyl-Valerate [extracellular space]

1781. Melatonin Diffusion, Cytosol
   Melatn c [cytosol] -> Melatn c [extracellular space]

1782. Assumed Passive Diffusion into Extracellular Space
   Uroporphyrin I [cytosol] <-> Uroporphyrin I [extracellular space]

1783. Transport of 2-Hydroxy-Isovalerate
   2-Hydroxy-Isovalerate [cytosol] <-> 2-Hydroxy-Isovalerate [extracellular space]

1784. Assumed Passive Diffusion into Extracellular Space
   Porphobilinogen [cytosol] <-> Porphobilinogen [extracellular space]

1785. Assumed Passive Diffusion into Extracellular Space
   (R)-Propane-1,2-diol [cytosol] <-> (R)-Propane-1,2-diol [extracellular space]

1786. Assumed Passive Diffusion into Extracellular Space
   S-Adenosylmethioninamine [cytosol] <-> S-Adenosylmethioninamine [extracellular space]

1787. Dopamine 4-O-Glucuronide Transport
   ATP [cytosol] + Dopamine-4-O-Glucuronide [cytosol] + H2O [cytosol] -> ADP [cytosol] + Dopamine-4-O-Glucuronide [extracellular space] + H+ [cytosol] + Phosphate [cytosol]
   Genes: ABCC1

1788. Dopamine 3-O-Glucuronide Transport
   ATP [cytosol] + Dopamine-3-O-Glucuronide [cytosol] + H2O [cytosol] -> ADP [cytosol] + Dopamine-3-O-Glucuronide [extracellular space] + H+ [cytosol] + Phosphate [cytosol]
   Genes: ABCC1

1789. Assumed Passive Diffusion into Extracellular Space
   D-Xylulose [cytosol] <-> D-Xylulose [extracellular space]

1790. Assumed Passive Diffusion into Extracellular Space
   D-Gluconate [cytosol] <-> D-Gluconate [extracellular space]

1791. Passive Diffusion into Extracellular Space
   Sphingosine cytosol [cytosol] <-> Sphingosine cytosol [extracellular space]

1792. Transport of 4-S-Glutathionyl-5, 6-Dihydroxyindoline
   4-S-Glutathionyl-5,6-Dihydroxyindoline [cytosol] + ATP [cytosol] + H2O [cytosol] -> 4-S-Glutathionyl-5,6-Dihydroxyindoline [extracellular space] + ADP [cytosol] + H+ [cytosol] + Phosphate [cytosol]

1793. Assumed Passive Diffusion into Extracellular Space
   Imidazole-4-acetate [extracellular space] <-> Imidazole-4-acetate [cytosol]

1794. Transport of 5-S-Cysteinyldopamine
   5-S-Cysteinyldopamine [cytosol] <-> 5-S-Cysteinyldopamine [extracellular space]

1795. Transport of 5-S-Glutathionyl-Dopamine
   5-S-glutathionyl-dopamine [cytosol] + ATP [cytosol] + H2O [cytosol] -> 5-S-glutathionyl-dopamine [extracellular space] + ADP [cytosol] + H+ [cytosol] + Phosphate [cytosol]
   Genes: RALBP1 or ABCC1

1796. Assumed Passive Diffusion into Extracellular Space
   Aminoacetone [extracellular space] <-> Aminoacetone [cytosol]

1797. Transport of 6, 7-Dihydroxy-1, 2, 3, 4-Tetrahydroisoquinoline
   1,2-dehydrosalsolinol [cytosol] <-> 1,2-dehydrosalsolinol [extracellular space]

1798. Passive Diffusion into Extracellular Space
   Sphinganine [extracellular space] <-> Sphinganine [cytosol]

1799. Assumed Passive Diffusion into Extracellular Space
   Selenomethionine [extracellular space] <-> Selenomethionine [cytosol]

1800. Transport (ATP-Dependent) into Extracellular Space
   9,10-hydroxyoctadec-12(Z)-enoate [cytosol] + ATP [cytosol] + H2O [cytosol] -> 9,10-hydroxyoctadec-12(Z)-enoate [extracellular space] + ADP [cytosol] + H+ [cytosol] + Phosphate [cytosol]

1801. Lanosterol reversible transport
   Lanosterol [cytosol] -> Lanosterol [extracellular space]

1802. Transport to Extracellular Space
   D-Fructose 1,6-bisphosphate [cytosol] <-> D-Fructose 1,6-bisphosphate [extracellular space]

1803. Ganglioside Gd3 Endocytosis
   GD3 (homo sapiens) [extracellular space] -> GD3 (homo sapiens) [lysosome]

1804. Ganglioside Gm1 Endocytosis
   Ganglioside GM1 (homo sapiens) [extracellular space] -> Ganglioside GM1 (homo sapiens) [golgi apparatus]

1805. Ganglioside Gm1 Endocytosis
   Ganglioside GM1 (homo sapiens) [extracellular space] -> Ganglioside GM1 (homo sapiens) [lysosome]

1806. Ganglioside Gm2 Endocytosis
   Ganglioside GM2 (homo sapiens) [extracellular space] -> Ganglioside GM2 (homo sapiens) [golgi apparatus]

1807. Transport of 5-Amino-2-Oxopentanoic Acid, Extracellular
   5-Amino-2-oxopentanoate [cytosol] <-> 5-Amino-2-oxopentanoate [extracellular space]

1808. Transport of D-Arginine, Extracellular
   D-Arginine [extracellular space] <-> D-Arginine [cytosol]

1809. Transport of 2-Methyl-3-Hydroxy-Valerate
   2-Methyl-3-Hydroxy-Valerate [cytosol] -> 2-Methyl-3-Hydroxy-Valerate [extracellular space]

1810. Vesicle Transport of Sphingomyelin from Golgi to Extracellular
   Sphingomyelin (homo sapiens) [golgi apparatus] -> Sphingomyelin (homo sapiens) [extracellular space]

1811. HMR 0015
   Nefa-Blood-Pool-In -> 0.0001 11-cis-eicosenoate + 0.0048 10Z-Heptadecenoic Acid + 0.0016 11Z,14Z-Eicosadienoic Acid + 0.0016 11Z,14Z,17Z-Eicosatrienoic Acid + 0.0001 13Z-Eicosenoic Acid + 0.0001 13Z-Octadecenoic Acid + 0.0001 13Z,16Z-Docosadienoic Acid + 0.0001 7Z-Octadecenoic Acid + 0.0001 7Z-Tetradecenoic Acid + 0.0001 10Z,13Z,16Z,19Z-Docosatetraenoic Acid + 0.0001 10Z,13Z,16Z-Docosatriynoic Acid + 0.0001 12Z,15Z,18Z,21Z-Tetracosatetraenoic Acid + 0.0001 13Z,16Z,19Z-Docosatrienoic Acid + 0.0001 7Z-Hexadecenoic Acid + 0.0001 8Z,11Z-Eicosadienoic Acid + 0.0001 9Z-Eicosenoic Acid + 0.0001 9Z-Heptadecenoic Acid + 0.0001 11Z-Docosenoic Acid + 0.0001 Heneicosanoic Acid + 0.0005 5Z,8Z,11Z-Eicosatrienoic Acid + 0.0001 Nonadecanoic Acid + 0.0001 5Z-Tetradecenoic Acid + 0.0002 Tricosanoic Acid + 0.0001 Tridecanoic Acid + 0.0001 17Z-Hexacosenoic Acid + 0.0017 Adrenic acid + 0.0011 Arachidic acid + 0.0137 Arachidonic acid + 0.0019 Clupanodonic acid + 0.0046 Cervonic acid, C22:6 n-3 + 0.0001 Docosa-4,7,10,13,16-pentaenoic acid (n-6) + 0.0034 Dodecanoate (n-C12:0) + 0.0025 Dihomo-gamma-linolenic acid (n-6) + 0.0002 13Z)-13-docosenoic acid + 0.0007 Behenate, Docosanoate + 0.0001 Eicosatetranoic acid + 0.0001 Elaidic acid + 0.2949 Hexadecanoate (n-C16:0) + 0.0686 Hexadecenoate (n-C16:1) + 0.0005 Hexacosanoate n C260 + 0.0056 Heptadecanoate C170 + 0.0012 Lignoceric acid + 0.0001 Linoelaidic acid (all trans C18:2) + 0.071 Linoleic acid (all cis C18:2) n-6 + 0.0005 Alpha-Linolenic acid, C18:3, n-3 + 0.0048 Gamma-linolenic acid + 0.0003 Nervonic acid + 0.1031 Octadecanoate (n-C18:0) + 0.3746 Octadecenoate (n-C18:1) + 0.003 Pentadecanoate C150 + 0.0001 Stearidonic acid C18:4, n-3 + 0.0001 Tetracosahexaenoic acid, n-3 + 0.0001 Tetracosapentaenoic acid, n-3 + 0.0001 Tetracosapentaenoic acid, n-6 + 0.0001 Tetracosatetraenoic acid n-6 + 0.002 Timnodonic acid C20:5, n-3 + 0.0283 Tetradecanoate (n-C14:0) + 0.0001 Tetradecenoate (n-C14:1) + 0.0001 Vaccenic acid  (extracellular space)

1812. Transport of 11-Cis-Eicosenoate, Active
   11-cis-eicosenoate [extracellular space] + ATP [cytosol] + H2O [cytosol] -> 11-cis-eicosenoate [cytosol] + ADP [cytosol] + H+ [cytosol] + Phosphate [cytosol]
   Genes: SLC27A1 or SLC27A2 or SLC27A3 or SLC27A4 or SLC27A5 or SLC27A6

1813. Transport of 11-Cis-Eicosenoate
   11-cis-eicosenoate [cytosol] + ATP [cytosol] + H2O [cytosol] -> 11-cis-eicosenoate [extracellular space] + ADP [cytosol] + H+ [cytosol] + Phosphate [cytosol]

1814. HMR 0292
   11-cis-eicosenoate [extracellular space] -> 11-cis-eicosenoate [cytosol]
   Genes: SLC27A6 or FABP3 or SLC27A1 or CD36 or SLC27A3 or FABP2 or FABP1 or FABP7 or FABP5 or SLC27A4 or FABP6 or FABP4 or FABP12 or FABP9

1815. HMR 0240
   10Z-Heptadecenoic Acid [extracellular space] -> 10Z-Heptadecenoic Acid [cytosol]
   Genes: SLC27A6 or FABP3 or SLC27A1 or CD36 or SLC27A3 or FABP2 or FABP1 or FABP7 or FABP5 or SLC27A4 or FABP6 or FABP4 or FABP12 or FABP9

1816. HMR 0243
   10Z-Heptadecenoic Acid [cytosol] + ATP [cytosol] + H2O [cytosol] -> 10Z-Heptadecenoic Acid [extracellular space] + ADP [cytosol] + H+ [cytosol] + Phosphate [cytosol]
   Genes: ABCA1

1817. HMR 0428
   11Z,14Z-Eicosadienoic Acid [extracellular space] -> 11Z,14Z-Eicosadienoic Acid [cytosol]
   Genes: SLC27A6 or FABP3 or SLC27A1 or CD36 or SLC27A3 or FABP2 or FABP1 or FABP7 or FABP5 or SLC27A4 or FABP6 or FABP4 or FABP12 or FABP9

1818. HMR 0431
   11Z,14Z-Eicosadienoic Acid [cytosol] + ATP [cytosol] + H2O [cytosol] -> 11Z,14Z-Eicosadienoic Acid [extracellular space] + ADP [cytosol] + H+ [cytosol] + Phosphate [cytosol]
   Genes: ABCA1

1819. HMR 0380
   11Z,14Z,17Z-Eicosatrienoic Acid [extracellular space] -> 11Z,14Z,17Z-Eicosatrienoic Acid [cytosol]
   Genes: SLC27A6 or FABP3 or SLC27A1 or CD36 or SLC27A3 or FABP2 or FABP1 or FABP7 or FABP5 or SLC27A4 or FABP6 or FABP4 or FABP12 or FABP9

1820. HMR 0383
   11Z,14Z,17Z-Eicosatrienoic Acid [cytosol] + ATP [cytosol] + H2O [cytosol] -> 11Z,14Z,17Z-Eicosatrienoic Acid [extracellular space] + ADP [cytosol] + H+ [cytosol] + Phosphate [cytosol]
   Genes: ABCA1

1821. HMR 0288
   13Z-Eicosenoic Acid [extracellular space] -> 13Z-Eicosenoic Acid [cytosol]
   Genes: SLC27A6 or FABP3 or SLC27A1 or CD36 or SLC27A3 or FABP2 or FABP1 or FABP7 or FABP5 or SLC27A4 or FABP6 or FABP4 or FABP12 or FABP9

1822. HMR 0291
   13Z-Eicosenoic Acid [cytosol] + ATP [cytosol] + H2O [cytosol] -> 13Z-Eicosenoic Acid [extracellular space] + ADP [cytosol] + H+ [cytosol] + Phosphate [cytosol]
   Genes: ABCA1

1823. HMR 0254
   13Z-Octadecenoic Acid [extracellular space] -> 13Z-Octadecenoic Acid [cytosol]
   Genes: SLC27A6 or FABP3 or SLC27A1 or CD36 or SLC27A3 or FABP2 or FABP1 or FABP7 or FABP5 or SLC27A4 or FABP6 or FABP4 or FABP12 or FABP9

1824. HMR 0257
   13Z-Octadecenoic Acid [cytosol] + ATP [cytosol] + H2O [cytosol] -> 13Z-Octadecenoic Acid [extracellular space] + ADP [cytosol] + H+ [cytosol] + Phosphate [cytosol]
   Genes: ABCA1

1825. HMR 0432
   13Z,16Z-Docosadienoic Acid [extracellular space] -> 13Z,16Z-Docosadienoic Acid [cytosol]
   Genes: SLC27A6 or FABP3 or SLC27A1 or CD36 or SLC27A3 or FABP2 or FABP1 or FABP7 or FABP5 or SLC27A4 or FABP6 or FABP4 or FABP12 or FABP9

1826. HMR 0435
   13Z,16Z-Docosadienoic Acid [cytosol] + ATP [cytosol] + H2O [cytosol] -> 13Z,16Z-Docosadienoic Acid [extracellular space] + ADP [cytosol] + H+ [cytosol] + Phosphate [cytosol]
   Genes: ABCA1

1827. HMR 0270
   7Z-Octadecenoic Acid [extracellular space] -> 7Z-Octadecenoic Acid [cytosol]
   Genes: SLC27A6 or FABP3 or SLC27A1 or CD36 or SLC27A3 or FABP2 or FABP1 or FABP7 or FABP5 or SLC27A4 or FABP6 or FABP4 or FABP12 or FABP9

1828. HMR 0273
   7Z-Octadecenoic Acid [cytosol] + ATP [cytosol] + H2O [cytosol] -> 7Z-Octadecenoic Acid [extracellular space] + ADP [cytosol] + H+ [cytosol] + Phosphate [cytosol]
   Genes: ABCA1

1829. HMR 0203
   7Z-Tetradecenoic Acid [extracellular space] -> 7Z-Tetradecenoic Acid [cytosol]
   Genes: SLC27A6 or FABP3 or SLC27A1 or CD36 or SLC27A3 or FABP2 or FABP1 or FABP7 or FABP5 or SLC27A4 or FABP6 or FABP4 or FABP12 or FABP9

1830. HMR 0207
   7Z-Tetradecenoic Acid [cytosol] + ATP [cytosol] + H2O [cytosol] -> 7Z-Tetradecenoic Acid [extracellular space] + ADP [cytosol] + H+ [cytosol] + Phosphate [cytosol]
   Genes: ABCA1

1831. HMR 0388
   10Z,13Z,16Z,19Z-Docosatetraenoic Acid [extracellular space] -> 10Z,13Z,16Z,19Z-Docosatetraenoic Acid [cytosol]
   Genes: SLC27A6 or FABP3 or SLC27A1 or CD36 or SLC27A3 or FABP2 or FABP1 or FABP7 or FABP5 or SLC27A4 or FABP6 or FABP4 or FABP12 or FABP9

1832. HMR 0391
   10Z,13Z,16Z,19Z-Docosatetraenoic Acid [cytosol] + ATP [cytosol] + H2O [cytosol] -> 10Z,13Z,16Z,19Z-Docosatetraenoic Acid [extracellular space] + ADP [cytosol] + H+ [cytosol] + Phosphate [cytosol]
   Genes: ABCA1

1833. HMR 0436
   10Z,13Z,16Z-Docosatriynoic Acid [extracellular space] -> 10Z,13Z,16Z-Docosatriynoic Acid [cytosol]
   Genes: SLC27A6 or FABP3 or SLC27A1 or CD36 or SLC27A3 or FABP2 or FABP1 or FABP7 or FABP5 or SLC27A4 or FABP6 or FABP4 or FABP12 or FABP9

1834. HMR 0439
   10Z,13Z,16Z-Docosatriynoic Acid [cytosol] + ATP [cytosol] + H2O [cytosol] -> 10Z,13Z,16Z-Docosatriynoic Acid [extracellular space] + ADP [cytosol] + H+ [cytosol] + Phosphate [cytosol]
   Genes: ABCA1

1835. HMR 0392
   12Z,15Z,18Z,21Z-Tetracosatetraenoic Acid [extracellular space] -> 12Z,15Z,18Z,21Z-Tetracosatetraenoic Acid [cytosol]
   Genes: SLC27A6 or FABP3 or SLC27A1 or CD36 or SLC27A3 or FABP2 or FABP1 or FABP7 or FABP5 or SLC27A4 or FABP6 or FABP4 or FABP12 or FABP9

1836. HMR 0395
   12Z,15Z,18Z,21Z-Tetracosatetraenoic Acid [cytosol] + ATP [cytosol] + H2O [cytosol] -> 12Z,15Z,18Z,21Z-Tetracosatetraenoic Acid [extracellular space] + ADP [cytosol] + H+ [cytosol] + Phosphate [cytosol]
   Genes: ABCA1

1837. HMR 0384
   13Z,16Z,19Z-Docosatrienoic Acid [extracellular space] -> 13Z,16Z,19Z-Docosatrienoic Acid [cytosol]
   Genes: SLC27A6 or FABP3 or SLC27A1 or CD36 or SLC27A3 or FABP2 or FABP1 or FABP7 or FABP5 or SLC27A4 or FABP6 or FABP4 or FABP12 or FABP9

1838. HMR 0387
   13Z,16Z,19Z-Docosatrienoic Acid [cytosol] + ATP [cytosol] + H2O [cytosol] -> 13Z,16Z,19Z-Docosatrienoic Acid [extracellular space] + ADP [cytosol] + H+ [cytosol] + Phosphate [cytosol]
   Genes: ABCA1

1839. HMR 0232
   7Z-Hexadecenoic Acid [extracellular space] -> 7Z-Hexadecenoic Acid [cytosol]
   Genes: SLC27A6 or FABP3 or SLC27A1 or CD36 or SLC27A3 or FABP2 or FABP1 or FABP7 or FABP5 or SLC27A4 or FABP6 or FABP4 or FABP12 or FABP9

1840. HMR 0235
   7Z-Hexadecenoic Acid [cytosol] + ATP [cytosol] + H2O [cytosol] -> 7Z-Hexadecenoic Acid [extracellular space] + ADP [cytosol] + H+ [cytosol] + Phosphate [cytosol]
   Genes: ABCA1

1841. HMR 0300
   8Z,11Z-Eicosadienoic Acid [extracellular space] -> 8Z,11Z-Eicosadienoic Acid [cytosol]
   Genes: SLC27A6 or FABP3 or SLC27A1 or CD36 or SLC27A3 or FABP2 or FABP1 or FABP7 or FABP5 or SLC27A4 or FABP6 or FABP4 or FABP12 or FABP9

1842. HMR 0303
   8Z,11Z-Eicosadienoic Acid [cytosol] + ATP [cytosol] + H2O [cytosol] -> 8Z,11Z-Eicosadienoic Acid [extracellular space] + ADP [cytosol] + H+ [cytosol] + Phosphate [cytosol]
   Genes: ABCA1

1843. HMR 0296
   9Z-Eicosenoic Acid [extracellular space] -> 9Z-Eicosenoic Acid [cytosol]
   Genes: SLC27A6 or FABP3 or SLC27A1 or CD36 or SLC27A3 or FABP2 or FABP1 or FABP7 or FABP5 or SLC27A4 or FABP6 or FABP4 or FABP12 or FABP9

1844. HMR 0299
   9Z-Eicosenoic Acid [cytosol] + ATP [cytosol] + H2O [cytosol] -> 9Z-Eicosenoic Acid [extracellular space] + ADP [cytosol] + H+ [cytosol] + Phosphate [cytosol]
   Genes: ABCA1

1845. HMR 0244
   9Z-Heptadecenoic Acid [extracellular space] -> 9Z-Heptadecenoic Acid [cytosol]
   Genes: SLC27A6 or FABP3 or SLC27A1 or CD36 or SLC27A3 or FABP2 or FABP1 or FABP7 or FABP5 or SLC27A4 or FABP6 or FABP4 or FABP12 or FABP9

1846. HMR 0247
   9Z-Heptadecenoic Acid [cytosol] + ATP [cytosol] + H2O [cytosol] -> 9Z-Heptadecenoic Acid [extracellular space] + ADP [cytosol] + H+ [cytosol] + Phosphate [cytosol]
   Genes: ABCA1

1847. HMR 0322
   11Z-Docosenoic Acid [extracellular space] -> 11Z-Docosenoic Acid [cytosol]
   Genes: SLC27A6 or FABP3 or SLC27A1 or CD36 or SLC27A3 or FABP2 or FABP1 or FABP7 or FABP5 or SLC27A4 or FABP6 or FABP4 or FABP12 or FABP9

1848. HMR 0325
   11Z-Docosenoic Acid [cytosol] + ATP [cytosol] + H2O [cytosol] -> 11Z-Docosenoic Acid [extracellular space] + ADP [cytosol] + H+ [cytosol] + Phosphate [cytosol]
   Genes: ABCA1

1849. HMR 0308
   Heneicosanoic Acid [extracellular space] -> Heneicosanoic Acid [cytosol]
   Genes: SLC27A6 or FABP3 or SLC27A1 or CD36 or SLC27A3 or FABP2 or FABP1 or FABP7 or FABP5 or SLC27A4 or FABP6 or FABP4 or FABP12 or FABP9

1850. HMR 0311
   Heneicosanoic Acid [cytosol] + ATP [cytosol] + H2O [cytosol] -> Heneicosanoic Acid [extracellular space] + ADP [cytosol] + H+ [cytosol] + Phosphate [cytosol]
   Genes: ABCA1

1851. HMR 0304
   5Z,8Z,11Z-Eicosatrienoic Acid [extracellular space] -> 5Z,8Z,11Z-Eicosatrienoic Acid [cytosol]
   Genes: SLC27A6 or FABP3 or SLC27A1 or CD36 or SLC27A3 or FABP2 or FABP1 or FABP7 or FABP5 or SLC27A4 or FABP6 or FABP4 or FABP12 or FABP9

1852. HMR 0307
   5Z,8Z,11Z-Eicosatrienoic Acid [cytosol] + ATP [cytosol] + H2O [cytosol] -> 5Z,8Z,11Z-Eicosatrienoic Acid [extracellular space] + ADP [cytosol] + H+ [cytosol] + Phosphate [cytosol]
   Genes: ABCA1

1853. HMR 0278
   Nonadecanoic Acid [extracellular space] -> Nonadecanoic Acid [cytosol]
   Genes: SLC27A6 or FABP3 or SLC27A1 or CD36 or SLC27A3 or FABP2 or FABP1 or FABP7 or FABP5 or SLC27A4 or FABP6 or FABP4 or FABP12 or FABP9

1854. HMR 0281
   Nonadecanoic Acid [cytosol] + ATP [cytosol] + H2O [cytosol] -> Nonadecanoic Acid [extracellular space] + ADP [cytosol] + H+ [cytosol] + Phosphate [cytosol]
   Genes: ABCA1

1855. HMR 0208
   5Z-Tetradecenoic Acid [extracellular space] -> 5Z-Tetradecenoic Acid [cytosol]
   Genes: SLC27A6 or FABP3 or SLC27A1 or CD36 or SLC27A3 or FABP2 or FABP1 or FABP7 or FABP5 or SLC27A4 or FABP6 or FABP4 or FABP12 or FABP9

1856. HMR 0211
   5Z-Tetradecenoic Acid [cytosol] + ATP [cytosol] + H2O [cytosol] -> 5Z-Tetradecenoic Acid [extracellular space] + ADP [cytosol] + H+ [cytosol] + Phosphate [cytosol]
   Genes: ABCA1

1857. HMR 0326
   Tricosanoic Acid [extracellular space] -> Tricosanoic Acid [cytosol]
   Genes: SLC27A6 or FABP3 or SLC27A1 or CD36 or SLC27A3 or FABP2 or FABP1 or FABP7 or FABP5 or SLC27A4 or FABP6 or FABP4 or FABP12 or FABP9

1858. HMR 0329
   Tricosanoic Acid [cytosol] + ATP [cytosol] + H2O [cytosol] -> Tricosanoic Acid [extracellular space] + ADP [cytosol] + H+ [cytosol] + Phosphate [cytosol]
   Genes: ABCA1

1859. HMR 0191
   Tridecanoic Acid [extracellular space] -> Tridecanoic Acid [cytosol]
   Genes: SLC27A6 or FABP3 or SLC27A1 or CD36 or SLC27A3 or FABP2 or FABP1 or FABP7 or FABP5 or SLC27A4 or FABP6 or FABP4 or FABP12 or FABP9

1860. HMR 0194
   Tridecanoic Acid [cytosol] + ATP [cytosol] + H2O [cytosol] -> Tridecanoic Acid [extracellular space] + ADP [cytosol] + H+ [cytosol] + Phosphate [cytosol]
   Genes: ABCA1

1861. HMR 0344
   17Z-Hexacosenoic Acid [extracellular space] -> 17Z-Hexacosenoic Acid [cytosol]
   Genes: SLC27A6 or FABP3 or SLC27A1 or CD36 or SLC27A3 or FABP2 or FABP1 or FABP7 or FABP5 or SLC27A4 or FABP6 or FABP4 or FABP12 or FABP9

1862. HMR 0347
   17Z-Hexacosenoic Acid [cytosol] + ATP [cytosol] + H2O [cytosol] -> 17Z-Hexacosenoic Acid [extracellular space] + ADP [cytosol] + H+ [cytosol] + Phosphate [cytosol]
   Genes: ABCA1

1863. Fatty acid transport via diffusion
   Adrenic acid [extracellular space] <-> Adrenic acid [cytosol]

1864. HMR 0415
   Adrenic acid [cytosol] + ATP [cytosol] + H2O [cytosol] -> ADP [cytosol] + Adrenic acid [extracellular space] + H+ [cytosol] + Phosphate [cytosol]
   Genes: ABCA1

1865. Fatty acid electroneutral transport
   Adrenic acid [cytosol] + Sodium [cytosol] <-> Adrenic acid [extracellular space] + Sodium [extracellular space]
   Genes: SLC27A5 or SLC27A2

1866. Fatty acid transport via diffusion
   Arachidic acid [extracellular space] <-> Arachidic acid [cytosol]

1867. Fatty acid electroneutral transport
   Arachidic acid [cytosol] + Sodium [cytosol] <-> Arachidic acid [extracellular space] + Sodium [extracellular space]
   Genes: SLC27A5

1868. Uptake of arachidate by the enterocytes
   Arachidic acid [extracellular space] + ATP [cytosol] + CoA [cytosol] -> AMP [cytosol] + Arachidyl coenzyme A [cytosol] + Diphosphate [cytosol]

1869. HMR 0287
   Arachidic acid [cytosol] + ATP [cytosol] + H2O [cytosol] -> ADP [cytosol] + Arachidic acid [extracellular space] + H+ [cytosol] + Phosphate [cytosol]
   Genes: ABCA1

1870. Fatty acid transport via diffusion
   Clupanodonic acid [extracellular space] <-> Clupanodonic acid [cytosol]

1871. HMR 0367
   ATP [cytosol] + Clupanodonic acid [cytosol] + H2O [cytosol] -> ADP [cytosol] + Clupanodonic acid [extracellular space] + H+ [cytosol] + Phosphate [cytosol]
   Genes: ABCA1

1872. Fatty acid transport via diffusion
   Cervonic acid, C22:6 n-3 [extracellular space] <-> Cervonic acid, C22:6 n-3 [cytosol]

1873. Fatty acid electroneutral transport
   Cervonic acid, C22:6 n-3 [cytosol] + Sodium [cytosol] <-> Cervonic acid, C22:6 n-3 [extracellular space] + Sodium [extracellular space]
   Genes: SLC27A5 or SLC27A2

1874. Transport of Docosahexaenoate
   ATP [cytosol] + Cervonic acid, C22:6 n-3 [cytosol] + H2O [cytosol] -> ADP [cytosol] + Cervonic acid, C22:6 n-3 [extracellular space] + H+ [cytosol] + Phosphate [cytosol]

1875. Fatty acid transport via diffusion
   Docosa-4,7,10,13,16-pentaenoic acid (n-6) [extracellular space] <-> Docosa-4,7,10,13,16-pentaenoic acid (n-6) [cytosol]

1876. HMR 0427
   ATP [cytosol] + Docosa-4,7,10,13,16-pentaenoic acid (n-6) [cytosol] + H2O [cytosol] -> ADP [cytosol] + Docosa-4,7,10,13,16-pentaenoic acid (n-6) [extracellular space] + H+ [cytosol] + Phosphate [cytosol]
   Genes: ABCA1

1877. Proposed Fatty Acid Transporter (FAT) TCDB:4.C.1.1.5
   Dodecanoate (n-C12:0) [extracellular space] <-> Dodecanoate (n-C12:0) [cytosol]
   Genes: SLC27A2

1878. ATP-binding Cassette (ABC) TCDB:3.A.1.211.1
   ATP [cytosol] + Dodecanoate (n-C12:0) [cytosol] + H2O [cytosol] -> ADP [cytosol] + Dodecanoate (n-C12:0) [extracellular space] + H+ [cytosol] + Phosphate [cytosol]

1879. Fatty acid transport via diffusion
   Dihomo-gamma-linolenic acid (n-6) [extracellular space] <-> Dihomo-gamma-linolenic acid (n-6) [cytosol]
   Genes: SLC27A5